WRKY41/WRKY46-miR396b-5p-TPR module mediates abscisic acid-induced cold tolerance of grafted cucumber seedlings
WRKY41/WRKY46-miR396b-5p-TPR module mediates abscisic acid-induced cold tolerance of grafted cucumber seedlings. Jin Sun, et al. Front Plant Sci. 2022;13:1012439. PMC9493262, F8

A proposed model for the molecular regulatory pathway of cucumber seedling grafted onto figleaf gourd rootstocks. When grafted cucumber seedling exposed to cold stress, ABA accumulated in roots and leaves, which induced the expression of WRKY41 and WRKY46. Then, WRKY41 and WRKY46 bound to the promoter of MIR396b-5p to activate its transcription to form mature miR396b-5p. miR396b-5p negatively regulated the target gene TPR via direct cleavage, resulting in improving the cold tolerance of grafted seedlings.
